# annexin A3

Ligands:
- ANXA3 degrader (R)-SL18 (binding; pKd 6.3; human; PMID 37139408)
- ANXA3 degrader (R)-SL18 (binding; pKd 6.2; human; PMID 37139408)
- ANXA3 degrader 18a5 (binding; pKd 7.4; human; PMID 40013713)